(R)-1-(threo-4-Hydroxy-L-3,6-diaminohexanoic acid)-6-[L-2-(2-amino-1,4,5,6-tetrahydro-4-pyrimidinyl)glycine]viomycin (cpd26999) in ModelSEED biochemistry

formula C25H46N13O10, charge 3, mass 685.0; SMILES NC(=O)N/C=C1\NC(=O)[C@H](CO)NC(=O)[C@H](CO)NC(=O)[C@@H](NC(=O)C[C@@H]([NH3+])[C@H](O)CC[NH3+])CNC(=O)[C@H]([C@H]2CC[NH+]=C(N)N2)NC1=O; InChIKey HPWIIERXAFODPP-GHBBWTPBSA-Q

Synonyms: Tuberactinomycin N; enviomycin

MetaCyc ENVIOMYCIN

Formed in:
- H2O [inside] + ATP [inside] + (R)-1-(threo-4-Hydroxy-L-3,6-diaminohexanoic acid)-6-[L-2-(2-amino-1,4,5,6-tetrahydro-4-pyrimidinyl)glycine]viomycin [inside] => ADP [inside] + Phosphate [inside] + H+ [inside] + (R)-1-(threo-4-Hydroxy-L-3,6-diaminohexanoic acid)-6-[L-2-(2-amino-1,4,5,6-tetrahydro-4-pyrimidinyl)glycine]viomycin [outside] (rxn18886, EC 3.6.3.44)